A compound

Properties
  Formula: C18H26O5
  Exact mass: 322.178
  Mol weight: 322.396

Classification
  Lipids > PK  Polyketides > PK04 Macrolides and lactone polyketides

Name of this compound: beta-Zearalanol
KEGG compound C14753
Also called: Taleranol

Comment
  Same as: D05992

Cross-references
  CAS: 42422-68-4
  PubChem: 17395751
  ChEBI: 35071
  NIKKAJI: J16.878E
